Organism: Drosophila melanogaster

Steps in order, forming a cycle whose starting point here is arbitrary:

Step 1. Membrane recruitment of DSH to FZ and AXN to phosphorylated ARR
Inputs: DSH [cytosol] + WG:FZ:Phospho (3 sites) ARR:GISH [plasma membrane] + Phospho (4 sites) ARM:Phospho (3 sites) AXN:Phospho (6 sites) APC:PP2A:CKIalpha:DCO:SGG [cytosol]
Outputs: WG:FZ:Phospho (3 sites) ARR:GISH:Phospho ARM (4 sites):DSH:Phospho (3 sites) AXN:Phospho (6 sites) APC:PP2A:CKIalpha:DCO:SGG [plasma membrane]
Phosphorylated Arrow (ARR) is recognised by Axin (AXN) which binds to it along with the rest of the 'destruction complex'. Dishevelled (DSH) is recruited to the cytoplasmic part of Frizzled (FZ/FZ2) and additionally forms an interaction with AXN. There is conjecture whether DSH first binds to AXN, helping to recruit it to the membrane, while the 'destruction complex' is free in the cytoplasm.
Where:
  WG:FZ:Phospho (3 sites) ARR:GISH = complex of WG, GISH, FZ, Phospho (3 sites) ARR
  FZ = any of FZ, FZ2
  Phospho (3 sites) ARR: with 3 x phosphorylated residue
  Phospho (4 sites) ARM:Phospho (3 sites) AXN:Phospho (6 sites) APC:PP2A:CKIalpha:DCO:SGG = complex of SGG, Phospho (6 sites) APC, Phospho (3 sites) AXN, Phospho (4 sites) ARM, PP2A, DCO, CKIalpha
  Phospho (6 sites) APC = any of Phospho (6 sites) APC, Phospho (6 sites) APC2
  Phospho (6 sites) APC2: with 6 x phosphorylated residue
  Phospho (3 sites) AXN: with O-phospho-L-serine at 529, O-phospho-L-threonine at 517, O-phospho-L-serine at 522
  Phospho (4 sites) ARM: with O-phospho-L-serine at 44, O-phospho-L-serine at 48, O-phospho-L-threonine at 52, O-phospho-L-serine at 56
  PP2A = complex of PP2A-29B, MTS, TWS
  WG:FZ:Phospho (3 sites) ARR:GISH:Phospho ARM (4 sites):DSH:Phospho (3 sites) AXN:Phospho (6 sites) APC:PP2A:CKIalpha:DCO:SGG = complex of DSH, WG:FZ:Phospho (3 sites) ARR:GISH, Phospho (4 sites) ARM:Phospho (3 sites) AXN:Phospho (6 sites) APC:PP2A:CKIalpha:DCO:SGG
Evidence (PubMed): 15459103, 14636582, 12636921, 12781135, 14731402, 11336703, 10846164
Follows, from another pathway: Further phosphorylation of ARM by SGG; GISH further phosphorylates ARR in the receptor complex
Leads to: step 2

Step 2. Inhibition of SGG results in the dephosphorylation of the 'destruction complex' by PP2A and release of ARM
Inputs: WG:FZ:Phospho (3 sites) ARR:GISH:Phospho ARM (4 sites):DSH:Phospho (3 sites) AXN:Phospho (6 sites) APC:PP2A:CKIalpha:DCO:SGG [plasma membrane]
Outputs: ARM [cytosol] + 13 Pi [cytosol] + WG:FZ:Phospho (3 sites) ARR:GISH:DSH:AXN:APC:PP2A:CKIalpha:DCO:SGG [plasma membrane]
Catalyst: PP2A [cytosol], protein serine/threonine phosphatase activity (EC 3.1.3.16)
The binding of Dishevelled (DSH) to Axin (AXN) in the 'destruction complex' appears to inhibit the kinase Shaggy (SGG). As this component appears to be the main instigator in keeping the 'destruction complex' phosphorylated, it's inactivation means the protein phosphatase orthologue, PP2A, can dephosphorylate members of the 'destruction complex'. This results in a decreased binding affinity for Armadillo (ARM) by AXN and APC (APC/APC2). The now unphosphorylated ARM disassociates from the 'destruction complex' into the cytoplasm.
Where:
  WG:FZ:Phospho (3 sites) ARR:GISH:DSH:AXN:APC:PP2A:CKIalpha:DCO:SGG = complex of DSH, WG:FZ:Phospho (3 sites) ARR:GISH, AXN:APC:PP2A:CKIalpha:DCO:SGG
  AXN:APC:PP2A:CKIalpha:DCO:SGG = complex of SGG, APC, PP2A, DCO, AXN, CKIalpha
  APC = any of APC, APC2
Leads to: step 3
Leads on, in another pathway, to: ARM binds to APC and AXN in the 'destruction complex'; LGS binds to ARM

Step 3. Destabilisation and degradation of AXN in the 'destruction complex'
Inputs: WG:FZ:Phospho (3 sites) ARR:GISH:DSH:AXN:APC:PP2A:CKIalpha:DCO:SGG
Outputs: WG:FZ:Phospho (3 sites) ARR:GISH:DSH:APC:PP2A:CKIalpha:DCO:SGG
Location: plasma membrane
Axin (AXN) is now destabilised and is degraded by an unknown mechanism, possibly by a similar ubiquitin-mediated proteolysis responsible for cytoplasmic Armadillo (ARM) degradation.
Where:
  WG:FZ:Phospho (3 sites) ARR:GISH:DSH:APC:PP2A:CKIalpha:DCO:SGG = complex of DSH, SGG, APC, WG:FZ:Phospho (3 sites) ARR:GISH, PP2A, DCO, CKIalpha
Evidence (PubMed): 12636921, 10421629, 10196136
Leads to: step 4

Step 4. Disassembly of the destabilised 'destruction complex'
Inputs: WG:FZ:Phospho (3 sites) ARR:GISH:DSH:APC:PP2A:CKIalpha:DCO:SGG [plasma membrane]
Outputs: DSH [cytosol] + SGG [cytosol] + APC [cytosol] + PP2A [cytosol] + WG:FZ:Phospho (3 sites) ARR:GISH [plasma membrane] + DCO [cytosol] + CKIalpha [cytosol]
The destabilised 'destruction complex' disassembles into the cytoplasm. The cytoplasmic concentration of Axin (AXN) has now decreased.
Evidence (PubMed): 12636921, 10421629, 10196136
Leads to: step 1
Leads on, in another pathway, to: Formation of the 'destruction complex'

Members (16): Apc, Apc2, Axn, CkIalpha, Pp2A-29B, arm, arr, dco, dsh, fz, fz2, gish, mts, sgg, tws, wg

These steps make up the pathway: Recruitment of the 'destruction complex' to the receptor complex, the degradation of AXN and release of ARM
Reactome R-DME-209440

Parent pathway: WG ligand bound to FZ receptors

Spatzle (SPZ) dimer binding leads to Toll (TL) receptor homodimerisation and activation.
Evidence (PubMed): 15473860, 15041171, 16520547